Caption: Hypothetical model for stress response to mitochondrial dysfunction. In response to various stresses, several kinases, such as HRI, PKR, PERK, and GCN2, are activated and converge to phosphorylate the translation initiation factor eIF2α. In turn, the phosphorylation of eIF2α has at least two consequences. While the cytosolic translation is globally attenuated as it inhibits CAP-dependent translation, mRNAs containing a uORF are preferentially translated, such as the transcription factor ATF4, which controls the expression of CHOP-10. The profit of this GCN2-eIF2α-ATF4 pathway might be stress attenuation gained by relieving the load of proteins imported into the mitochondria and increasing the expression of integrated stress responsive genes.
Paper: Mitochondria Retrograde Signaling and the UPRmt: Where Are We in Mammals?. Thierry Arnould, et al. Int J Mol Sci. 2015 Aug;16(8):18224-18251. PMC4581242, F2
Pathway figure: Hypothetical model for stress response to mitochondrial dysfunction
